Organism: Pseudomonas putida (Arthrobacter siderocapsulatus)

Member: Linalool 8-monooxygenase, gene linC, UniProt Q59723, EC 1.14.14.84
  linalool + 2 reduced [NADPH--hemoprotein reductase] + 2 O2 = (6E)-8-oxolinalool + 2 oxidized [NADPH--hemoprotein reductase] + 3 H2O + 2 H(+) [RHEA:32635] PMID:2295633
  Cofactors: heme

Pathway: linalool degradation (terpene metabolism) in Pseudomonas putida (Arthrobacter siderocapsulatus).
